Text mining of the figure suggests these Homo sapiens genes: TP53, MDM2, EIF2AK3, MAPK1, MAPK3, S100A8, MAPK9, MAPK12, MAPK8, BBC3, MAPK14, MAPK11, MAPK13, MAPK10

Caption: . H. pylori alters p53 and E-cadherin signaling.
Paper: Helicobacter pylori bacteria alter the p53 stress response via Erk-HDM2 pathway. Vikas Bhardwaj, et al. Oncotarget. 2015 Jan;6(3):1531-1543. PMC4359312, Figure 7
Pathway figure: Helicobacter pylori bacteria alter the p53 stress response via Erk-HDM2 pathway
